MNXR120484: reaction in the MetaNetX namespace

Reaction: 2 malonyl-CoA + an aminomalonyl-[L-seryl-carrier protein] + 10 H(+) + 8 NADPH + L-glutamate + guanidinoacetyl-[polyketide synthase] = 2-oxoglutarate + CO2 + a holo-[L-seryl-carrier protein] + (2S,3S,7R)-2-amino-3-amino-7-hydroxy-8-(2-iminoimidazolidin-4-yl)octanoyl-[GdnH polyketide synthase] + 8 NADP(+) + 2 CoA + 5 H2O
Mass and charge balanced.
EC numbers: 2.3.1

The same reaction in each source database:
- MetaCyc RXN-16900: guanidinoacetyl-[polyketide synthase] + an aminomalonyl-[L-seryl-carrier protein] + 2 malonyl-CoA + L-glutamate + 8 NADPH + 10 H+ => (2S,3S,7R)-2-amino-3-amino-7-hydroxy-8-(2-iminoimidazolidin-4-yl)octanoyl-[GdnH polyketide synthase] + 2 coenzyme A + 2-oxoglutarate + a holo-[L-seryl-carrier protein] + CO2 + 5 H2O + 8 NADP+
